Operon: licT to bglS operon
Species: Bacillus subtilis 168
Database: SubtiWiki

Genes in order:
1. licT (BSU_39080): transcriptional antiterminator (BglG family)
2. bglS (BSU_39070): endo-beta-1,3-1,4 glucanase

Sigma factor: sigA
